Regulog: ArsR - Cyanobacteria
Species: Cyanobacteria
Database: RegPrecise 3
Biological process: Arsenic resistance
Effector: Arsenite
Regulator family: ArsR
Regulator type: Transcription factor
Regulation mode: repressor
Genomes: Synechococcus elongatus PCC 7942 (1 genes); Synechocystis sp. PCC 6803 (4 genes); Synechococcus sp. PCC 7002 (3 genes); Cyanothece sp. PCC 8801 (2 genes); Cyanothece sp. ATCC 51142 (4 genes); Prochlorococcus marinus str. MIT 9313 (1 genes); Synechococcus sp. WH 8102 (1 genes); Synechococcus sp. JA-3-3Ab (1 genes); Cyanothece sp. PCC 7425 (1 genes); Microcystis aeruginosa NIES-843 (4 genes)
Most common sites: ATCAAGTTTTTTTGAT, ATCAATTTTTTTTGAT, ATCAATTGCACTTGCA, ATAAATTATTTTTAAT, ATCAATTATTTTTGAT, ATGAAATTACGGTGAT

Regulated gene orthologs, most conserved first:
- arsR (Arsenic stress response regulator, ArsR family): 9 of 10 genomes (Synpcc7942_0688, sll1957, SYNPCC7002_A0590, PCC8801_2322, cce_3556, PMT1001, SYNW0798, Cyan7425_0671, MAE_02570)
- arsB (Arsenite transporter): 6 of 10 genomes (slr0944, SYNPCC7002_A0589, PCC8801_2321, cce_3000, CYA_1717, MAE_02560)
- arsC (Arsenate reductase (EC 1.20.4.1)): 4 of 10 genomes (slr0946, SYNPCC7002_A0588, cce_2998, MAE_02540)
- arsH (Arsenic resistance protein ArsH): 3 of 10 genomes (slr0945, cce_2999, MAE_02550)
